MNXR152366: UDPglucose:poly(glycerol-phosphate) alpha-D-glucosyltransferase

Reaction: UDP (MNXM1102128) + alpha-D-Glucosylpoly(glycerol phosphate) (MNXM739225) = UDP-alpha-D-glucose (MNXM1364019) + (Glycerophosphate)n (MNXM730005)
Not balanced or not checked.
EC numbers: 2.4.1.52 (poly(glycerol-phosphate) alpha-glucosyltransferase)

The same reaction in each source database:
- ModelSEED rxn06565 (UDPglucose:poly(glycerol-phosphate) alpha-D-glucosyltransferase; R04041): UDP-glucose + (Glycerophosphate)n = UDP + alpha-D-Glucosylpoly(glycerol phosphate)
- ModelSEED rxn17604 (UDP-glucose:poly(glycerol-phosphate) alpha-D-glucosyltransferase; 2.4.1.52-RXN.c; UDP glucose-poly(glycerol-phosphate) alpha-glucosyltransferase; poly(glycerol-phosphate) alpha-glucosyltransferase; uridine diphosphoglucose-poly(glycerol-phosphate) alpha-glucosyltransferase): (Glycerophosphate)n + UDP-GLUCOSE = UDP + alpha-D-Glucosylpoly(glycerol phosphate)
